Pathway figure: DEGs and DEPs in the phenylpropanoid biosynthetic pathway
Paper: RNA-Seq and iTRAQ Reveal the Dwarfing Mechanism of Dwarf Polish Wheat (Triticum polonicum L.). Yi Wang, et al. Int J Biol Sci. 2016;12(6):653-666. PMC4870709, F3

Caption: DEGs and DEPs in the phenylpropanoid biosynthetic pathway. Modified biosynthesis pathways of lignin and flavonoid (Moffatt et al., 2002; Piślewska et al., 2002; Bonawitz and chapple, 2010; Dao et al., 2011; Vanholme et al., 2010; Rípodas et al., 2013; Tang et al., 2014). PAL: phenylalanine ammonia-lyase; C4H: cinnamate 4-hydroxylase; 4CL: 4-coumarate:CoA ligase; IFR: isoflavone reductase; CCR: cinnamoyl CoA reducatase; CAD: Cinnamyl alcohol dehydrogenase; SAHH: S-adenosyl- L -homocysteine hydrolase; MTHFR: methylenetetrahydrofolate reductase; HMT: homocysteine methyltransferase; SAMS: S-adenosyl-methionine synthase; OMT: O-methyltransferase; SAM: S-adenosyl-L-methionine; SAH: S-adenosyl-L-homocysteine; THF: tetrahydrofolate; CHI: chalcone flavanone isomerase; IOMT: isoflavone-7-O-methyltransferase; CXE: carboxylesterase; CYP450: cytochrome P450; I2'H: isoflavone 2'-hydroxylase. Red represented up-regulation, blue represented down-regulation in DPW.
